NAD(+) biosynthesis in Burkholderia thailandensis (strain ATCC 700388 / DSM 13276 / CCUG 48851 / CIP 106301 / E264)

Class: Cofactor biosynthesis

Sub-pathway: iminoaspartate from L-aspartate (dehydrogenase route)
Step 1 of 1: L-aspartate dehydrogenase, gene nadX (BTH_II1494), UniProt Q2T559, EC 1.4.1.21
  L-aspartate + NADP(+) + H2O = oxaloacetate + NH4(+) + NADPH + H(+) [RHEA:11784]
  L-aspartate + NAD(+) + H2O = oxaloacetate + NH4(+) + NADH + H(+) [RHEA:11788]
  Function: Specifically catalyzes the NAD or NADP-dependent dehydrogenation of L-aspartate to iminoaspartate.
  Evidence for the pathway: by sequence model

Sub-pathway: quinolinate from iminoaspartate
Step 1 of 1: Quinolinate synthase, gene nadA (BTH_I0776), UniProt Q2T0G7, EC 2.5.1.72
  iminosuccinate + dihydroxyacetone phosphate => quinolinate + phosphate + 2 H2O + H(+) [RHEA:25888]
  Cofactors: [4Fe-4S] cluster
  Location: Cytoplasm
  Function: Catalyzes the condensation of iminoaspartate with dihydroxyacetone phosphate to form quinolinate.
  Evidence for the pathway: by sequence model
